# AT5G03590, GDSL esterase/lipase (Arabidopsis thaliana)

Lipid-related gene in the LIPID MAPS Proteome Database (LMP010314). Gene ID 831783. UniProt Q9LZS9.

Synonyms: F17C15.10; F17C15_10
Alternate names: GDSL esterase/lipase
EC Number: 3.1.1.-
Similarity: Belongs to the 'GDSL' lipolytic enzyme family. {ECO:0000305}.
Subcellular Location: Secreted {ECO:0000305}.
GO function: hydrolase activity, acting on ester bonds (IEA)
GO process: lipid catabolic process (IEA)
GO component: extracellular region (IEA)
Domains: Lipase, GDSL